# branched-chain amino acid:cation transporter, LIVCS family
KEGG ortholog K03311
Symbol: TC.LIVCS

Functional classification
- KEGG Orthology (KO) > Not Included in Pathway or Brite > Unclassified: signaling and cellular processes > Transport

Genes in model organisms
- Escherichia coli K-12 MG1655: brnQ
- Bacillus subtilis subsp. subtilis 168: brnQ, braB
- Pseudomonas aeruginosa PAO1: braB, braZ

Cross-references
- COG: COG1114
- TC: 2.A.26
